# NUP85
Organism: Homo sapiens
Identifier: Q9BW27
Protein name: Nuclear pore complex protein Nup85

Regulation collected from pathway and interaction resources:
1. PRKACA (cAMP-dependent protein kinase catalytic subunit alpha) acts on NUP85 [HPRD, PhosphoPoint; PMID 10753751]
2. Signalling regulators without a cited paper, each activates NUP85: RCC1 [Wang]
3. Binding partners, no direction known: EEF1G [HPRD, SPIKE; PMID 16169070]; NUP133 [HINT, IntAct, Lit-BM-17; PMID 27194810, 33961781, 24315095]; NUP205 [HINT, Wang; PMID 35679397]; NUP214 [HINT, Wang; PMID 35679397]; NUP43 [HINT, Wang; PMID 24927568, 26391640, 26416747, 33961781, 34646014, 35679397]; NUP88 [HINT, Wang; PMID 35679397]; NUP98 [HINT, Wang; PMID 34646014, 35271311, 35679397]; RANBP2 [HINT, Wang; PMID 35679397]; SEH1L [HINT, IntAct, Wang; PMID 26391640, 26416747, 26496610, 34646014, 35679397]; VIM [HPRD, SPIKE; PMID 12706117, 16189514]

Intercellular roles and location: intracellular